# phosphatidylethanolamine phosphatidohydrolase
KEGG reaction R02051

Equation:
Phosphatidylethanolamine + H2O <=> Ethanolamine + Phosphatidate

Compounds:
H2O (C00001, H2O)
Ethanolamine (C00189, C2H7NO)
Phosphatidylethanolamine (C00350, C7H12NO8PR2)
Phosphatidate (C00416, C5H7O8PR2)

Substrate-product pairs:
Ethanolamine / Phosphatidylethanolamine (RC00017)
Phosphatidylethanolamine / Phosphatidate (RC00425)

Pathways:
Glycerophospholipid metabolism (map00564)
Metabolic pathways (map01100)
Biosynthesis of secondary metabolites (map01110)

Enzymes:
phospholipase D (EC 3.1.4.4)

Orthologs:
phospholipase D1/2 (PLD1_2, K01115): human PLD1, PLD2; budding yeast SPO14; Arabidopsis PLDALPHA2, PLDEPSILON, PLDBETA1, PLDP2, PLDALPHA1, PLDP1, PLDBETA2, PLDGAMMA2, PLDGAMMA3, PLDGAMMA1, PLDDELTA, PLDALPHA3
phospholipase D3/4 (PLD3_4, K16860): human PLD4, PLD3
phospholipase D (pld, K17717)
